Organism: Rickettsia felis (strain ATCC VR-1525 / URRWXCal2) (Rickettsia azadi)

Sub-pathway: CDP-diacylglycerol from sn-glycerol 3-phosphate
Step 3 of 3: Phosphatidate cytidylyltransferase, gene cdsA (RF_0655), UniProt Q4ULR7, EC 2.7.7.41
  a 1,2-diacyl-sn-glycero-3-phosphate + CTP + H(+) => a CDP-1,2-diacyl-sn-glycerol + diphosphate [RHEA:16229]
  Location: Cell membrane; Multi-pass membrane protein
  Evidence for the pathway: by similarity

Pathway: CDP-diacylglycerol biosynthesis (phospholipid metabolism) in Rickettsia felis (strain ATCC VR-1525 / URRWXCal2) (Rickettsia azadi).
